Quisqualic Acid
Rattus norvegicus, Comparative Toxicogenomics Database, MeSH D016318

Interactions in context:
- Quisqualic Acid inhibits the reaction [2-amino-4-phosphonobutyric acid binds to GRIA4 protein] (PMID 10556940)
- [3-cyano-N-(1,3-diphenyl-1H-pyrazol-5-yl)benzamide binds to GRM5 protein] promotes the reaction [Quisqualic Acid binds to and results in increased activity of GRM5 protein] (PMID 15608073)

Effects on cell and tissue processes:
- Isoflurane promotes the reaction [Quisqualic Acid affects chemical synaptic transmission], in Hippocampus (PMID 1317634)
- Quisqualic Acid affects chemical synaptic transmission, in Hippocampus (PMID 1317634)
